Relations of Homo sapiens DAZ1 in Comparative Toxicogenomics Database, through Pathway Commons

DAZ1 is affected by aflatoxin B1 [PMID 27153756].